Relations of Homo sapiens PTPRN in Comparative Toxicogenomics Database, through Pathway Commons
Gene-to-gene relations here were derived automatically, often by joining two papers through a shared chemical. They need not mean that one gene acts on the other.

PTPRN has its expression controlled by TGFB1 [PMID 30165855].
PTPRN is affected by 17beta-estradiol [PMID 30165855]; 2-palmitoylglycerol [PMID 37199045]; N(alpha)-methyl-L-tryptophan [PMID 31054353]; N,N,N',N'-tetrakis(2-pyridylmethyl)ethylenediamine [PMID 17622302, 19013360]; N-methyl-4-phenylpyridinium [PMID 24810058, 28801915]; Resveratrol [PMID 23557933]; Zinc deficiency [PMID 17622302]; aflatoxin B1 [PMID 27153756]; all-trans-retinoic acid [PMID 15498508]; amiodarone [PMID 19774075]; atrazine [PMID 22378314]; benzo[a]pyrene [PMID 27901495]; calcitriol [PMID 26485663]; doxorubicin [PMID 29803840]; irinotecan [PMID 15956246]; lead(0) [PMID 28903495]; propanal [PMID 26079696]; quercetin [PMID 19207037]; sodium arsenite [PMID 22714537]; sunitinib [PMID 31533062]; tamibarotene [PMID 15498508]; valproic acid [PMID 21427059, 28001369, 29154799]; zinc sulfate [PMID 19013360].